Text mining of the figure suggests these Homo sapiens genes: FPR2, HSH2D, F11R, ADRA1D, CAMK4, CAMK2G, CAMK1, CAMK1D, CAMK1G, CAMK2A, CAMK2B, CAMK2D, PRKAA1, PRKAA2, PRKAB1, PRKAB2, PRKAG1, PRKAG2, PRKAG3, VEGFA, VEGFB, VEGFC, VEGFD, PGF

Caption: Skeletal muscle is a highly vascularized tissue and endothelial cells are the main cell type of blood vessels. During muscle regeneration, endothelial cells release lactic acid, which directly controls macrophage function. Under lactic acid stimulation, pro-inflammatory macrophages differentiate into reparative macrophages, which secrete large amounts of vascular endothelial growth factor (VEGF), actively supporting muscle vascularization and forming a positive feedback pathway. VEGF also induces the proliferation and differentiation of myogenic progenitor cells (MPCs) in skeletal muscle. Muscle regeneration depends on the self-renewal of MPCs to replenish the muscle stem cell pool, and MPCs repair damaged muscle by differentiating and fusing with each other; following injury to skeletal muscle, membrane linked protein A1 (Annexin A1), which is secreted in large numbers by neutrophils, activates the FPR2/ALX receptor on the surface of macrophages and the downstream adenylate-activated protein kinase signaling (AMPK) pathway, promoting the conversion of pro-inflammatory macrophages to reparative macrophages.
Paper: Macrophages play a key role in tissue repair and regeneration. Yajie Yu, et al. PeerJ. 2022;10:e14053. PMC9527023, F5
Pathway figure: Macrophages are involved in skeletal muscle regeneration
